Eya1 (MGI:MGI:109344)
Organism: Mus musculus
Type: Gene Ontology causal activity model

Annotated activities:
- Eya1 has RNA binding; input Six3os1 [direct assay: PMID 21936910]
- Eya1 acts causally upstream of or within middle ear morphogenesis [mutant phenotype: PMID 10471511]
- Eya1 acts causally upstream of or within establishment of mitotic spindle orientation (occurs in columnar/cuboidal epithelial cell; occurs in right lung epithelium) [genetic interaction: PMID 21385765]
- Eya1 acts causally upstream of or within otic vesicle development [genetic interaction: PMID 22513373]
- Eya1 acts causally upstream of or within establishment of mitotic spindle orientation (occurs in right lung epithelium; occurs in epithelial cell of lung) [mutant phenotype: PMID 21385765]
- Eya1 acts causally upstream of or within cell fate commitment (occurs in otic pit epithelium) [mutant phenotype: PMID 15817220]
- Eya1 acts causally upstream of or within regulation of neuron differentiation [genetic interaction, mutant phenotype: PMID 15496442, PMID 22513373]
- Eya1 acts causally upstream of or within intracellular protein localization (occurs in left lung epithelium; occurs in columnar/cuboidal epithelial cell; primary input Numb) [mutant phenotype: PMID 21385765]
- Eya1 acts causally upstream of or within establishment of mitotic spindle orientation (occurs in columnar/cuboidal epithelial cell; occurs in left lung epithelium) [genetic interaction: PMID 21385765]
- Eya1 acts causally upstream of or within cochlea morphogenesis [mutant phenotype: PMID 10072433]
- Eya1 acts causally upstream of or within intracellular protein localization (occurs in columnar/cuboidal epithelial cell; occurs in left lung epithelium; primary input Insc) [mutant phenotype: PMID 21385765]
- Eya1 acts causally upstream of or within outflow tract morphogenesis [mutant phenotype: PMID 21364285]
- Eya1 acts causally upstream of or within positive regulation of transcription by RNA polymerase II (input Neurog1) [genetic interaction: PMID 22513373]
- Eya1 acts causally upstream of or within striated muscle tissue development (results in development of limb) [genetic interaction: PMID 17098221]
- Eya1 acts causally upstream of or within lung epithelial cell differentiation (occurs in left lung epithelium; results in acquisition of features of columnar/cuboidal epithelial cell) [genetic interaction: PMID 21385765]
- Eya1 acts causally upstream of or within metanephros development (results in development of metanephros) [mutant phenotype: PMID 16018995]
- Eya1 acts causally upstream of or within negative regulation of extrinsic apoptotic signaling pathway in absence of ligand [mutant phenotype: PMID 15817220]
- Eya1 acts causally upstream of or within lung epithelial cell differentiation (occurs in right lung epithelium; results in acquisition of features of epithelial cell of lung) [genetic interaction: PMID 21385765]
- Eya1 acts causally upstream of or within branching involved in ureteric bud morphogenesis [genetic interaction: PMID 12783782]
- Eya1 acts causally upstream of or within neuron fate specification [genetic interaction: PMID 22513373]
- Eya1 acts causally upstream of or within positive regulation of transcription by RNA polymerase II (input Fgf8) [genetic interaction: PMID 21364285]
- Eya1 acts causally upstream of or within pattern specification process (occurs in otocyst) [mutant phenotype: PMID 16916509]
- Eya1 acts causally upstream of or within cell fate commitment (occurs in metanephric mesenchyme) [mutant phenotype: PMID 16018995]
- Eya1 acts causally upstream of or within intracellular protein localization (occurs in right lung epithelium; occurs in epithelial cell of lung; primary input Numb) [mutant phenotype: PMID 21385765]
- Eya1 acts causally upstream of or within establishment or maintenance of apical/basal cell polarity (occurs in right lung epithelium; occurs in epithelial cell of lung) [mutant phenotype: PMID 21385765]
- Eya1 acts causally upstream of or within ureteric bud development (results in development of ureteric bud) [genetic interaction: PMID 16018995]
- Eya1 acts causally upstream of or within intracellular protein localization (occurs in left lung epithelium; occurs in epithelial cell of lung; primary input Insc) [mutant phenotype: PMID 21385765]
- Eya1 acts causally upstream of or within embryonic skeletal system morphogenesis [mutant phenotype: PMID 10471511]
- Eya1 acts causally upstream of or within intracellular protein localization (occurs in epithelial cell of lung; occurs in left lung epithelium; primary input Numa1) [mutant phenotype: PMID 21385765]
- Eya1 acts causally upstream of or within animal organ morphogenesis [mutant phenotype: PMID 12070080]
- Eya1 acts causally upstream of or within intracellular protein localization (occurs in epithelial cell of lung; occurs in right lung epithelium; primary input Insc) [mutant phenotype: PMID 21385765]
- Eya1 acts causally upstream of or within pattern specification process (occurs in 3rd branchial pouch) [genetic interaction: PMID 16530750]
- Eya1 acts causally upstream of or within establishment of mitotic spindle orientation (occurs in left lung epithelium; occurs in epithelial cell of lung) [genetic interaction: PMID 21385765]
- Eya1 acts causally upstream of or within intracellular protein localization (occurs in columnar/cuboidal epithelial cell; occurs in left lung epithelium; primary input Numa1) [mutant phenotype: PMID 21385765]
- Eya1 acts causally upstream of or within establishment or maintenance of apical/basal cell polarity (occurs in left lung epithelium; occurs in columnar/cuboidal epithelial cell) [mutant phenotype: PMID 21385765]
- Eya1 acts causally upstream of or within protein dephosphorylation [direct assay: PMID 14628052]
- Eya1 acts causally upstream of or within metanephros development (results in development of left kidney) [mutant phenotype: PMID 10072433]
- Eya1 acts causally upstream of or within positive regulation of secondary heart field cardioblast proliferation [genetic interaction: PMID 21364285]
- Eya1 acts causally upstream of or within outer ear morphogenesis [mutant phenotype: PMID 10471511]
- Eya1 acts causally upstream of or within lung epithelial cell differentiation (occurs in left lung epithelium; results in acquisition of features of epithelial cell of lung) [genetic interaction: PMID 21385765]
- Eya1 acts causally upstream of or within anatomical structure development (results in development of 2nd branchial arch) [genetic interaction: PMID 16530750]
- Eya1 acts causally upstream of or within pharyngeal system development (results in development of branchial arch) [mutant phenotype: PMID 21364285]
- Eya1 acts causally upstream of or within positive regulation of epithelial cell proliferation (occurs in otic placode epithelium) [mutant phenotype: PMID 16916509]
- Eya1 acts causally upstream of or within otic vesicle morphogenesis [mutant phenotype: PMID 16916509]
- Eya1 acts causally upstream of or within intracellular protein localization (occurs in columnar/cuboidal epithelial cell; occurs in right lung epithelium; primary input Numb) [mutant phenotype: PMID 21385765]
- Eya1 acts causally upstream of or within positive regulation of transcription by RNA polymerase II (input Neurod1) [genetic interaction: PMID 22513373]
- Eya1 acts causally upstream of or within aorta morphogenesis [mutant phenotype: PMID 21364285]
- Eya1 acts causally upstream of or within intracellular protein localization (occurs in right lung epithelium; occurs in columnar/cuboidal epithelial cell; primary input Numa1) [mutant phenotype: PMID 21385765]
- Eya1 acts causally upstream of or within lung epithelial cell differentiation (occurs in right lung epithelium; results in acquisition of features of columnar/cuboidal epithelial cell) [genetic interaction: PMID 21385765]
- Eya1 acts causally upstream of or within inner ear morphogenesis [mutant phenotype: PMID 15817220]
- Eya1 acts causally upstream of or within intracellular protein localization (occurs in columnar/cuboidal epithelial cell; occurs in right lung epithelium; primary input Insc) [mutant phenotype: PMID 21385765]
- Eya1 acts causally upstream of or within intracellular protein localization (occurs in epithelial cell of lung; occurs in right lung epithelium; primary input Numa1) [mutant phenotype: PMID 21385765]
- Eya1 acts causally upstream of or within intracellular protein localization (occurs in epithelial cell of lung; occurs in left lung epithelium; primary input Numb) [mutant phenotype: PMID 21385765]
- Eya1 acts causally upstream of or within establishment or maintenance of apical/basal cell polarity (occurs in columnar/cuboidal epithelial cell; occurs in right lung epithelium) [mutant phenotype: PMID 21385765]
- Eya1 acts causally upstream of or within semicircular canal morphogenesis [mutant phenotype: PMID 10072433]
- Eya1 acts causally upstream of or within establishment or maintenance of apical/basal cell polarity (occurs in left lung epithelium; occurs in epithelial cell of lung) [mutant phenotype: PMID 21385765]
- Eya1 acts causally upstream of or within positive regulation of Notch signaling pathway [mutant phenotype: PMID 21385765]
- Eya1 has protein binding; input Neurog1 [physical interaction: PMID 22513373]
- Eya1 has protein binding; input Smarca4 [physical interaction: PMID 22513373]
- Eya1 has protein binding; input Smarcc2 [physical interaction: PMID 22513373]
- Eya1 has protein binding; input Neurod1 [physical interaction: PMID 22513373]
- Eya1 has protein tyrosine phosphatase activity; input Prkcz [direct assay: PMID 21385765]
- Eya1 has protein tyrosine phosphatase activity [direct assay: PMID 14628052]
Other statements:
- Eya1 (located in cytoplasm (part of nasal pit epithelium)) [direct assay: PMID 16024294]
- Eya1 (located in cytoplasm (part of olfactory placode)) [direct assay: PMID 16024294]
- Eya1 (located in nucleus (part of nasal pit epithelium)) [direct assay: PMID 16024294]
- Eya1 (located in nucleus (part of olfactory placode)) [direct assay: PMID 16024294]
- establishment of mitotic spindle orientation (occurs in left lung epithelium) [genetic interaction: PMID 21385765]
- establishment of mitotic spindle orientation (occurs in left lung epithelium) [mutant phenotype: PMID 21385765]
- establishment of mitotic spindle orientation (occurs in right lung epithelium) [genetic interaction: PMID 21385765]
- establishment of mitotic spindle orientation (occurs in right lung epithelium) [mutant phenotype: PMID 21385765]